APCS: pathway-derived functional interactions
Reactome functional interaction network. Organism: Homo sapiens.

- APCS is acted on by [expression control] TP53.
- APCS is functionally linked, without direction, to [same complex, shared input] APOE, H3-3A, H3C1, H3C15, H4C1, HSPG2.